A drug

Properties:
  Formula: C19H25N5O4. HCl
  Exact mass: 423.1673
  Mol weight: 423.89

Efficacy:
  Antidysuria, Antihypertensive, alpha1-Adrenergic receptor antagonist

Diseases:
  Hypertension

Targets:
  ADRA1

Pathways of the targets:
  cGMP-PKG signaling pathway (hsa04022)
  Neuroactive ligand-receptor interaction (hsa04080)
  Adrenergic signaling in cardiomyocytes (hsa04261)
  Vascular smooth muscle contraction (hsa04270)

Class:
  Cardiovascular agent
  DG01466  Adrenergic receptor antagonist
  DG01465  alpha-Adrenergic receptor antagonist
  DG01457  alpha1-Adrenergic receptor antagonist
  DG03231  Antihypertensive

The drug described above: Terazosin hydrochloride anhydrous
KEGG drug D11585

Products:
  TERAZOSIN (A-S Medication Solutions), TERAZOSIN (A-S Medication Solutions), TERAZOSIN (Aphena Pharma Solutions - Tennessee), TERAZOSIN (Aphena Pharma Solutions - Tennessee), TERAZOSIN (Aphena Pharma Solutions - Tennessee), TERAZOSIN (Aphena Pharma Solutions - Tennessee), TERAZOSIN (Aphena Pharma Solutions - Tennessee), TERAZOSIN (Aphena Pharma Solutions - Tennessee), TERAZOSIN (AvKARE), TERAZOSIN (AvPAK), TERAZOSIN (Bryant Ranch Prepack), TERAZOSIN (Bryant Ranch Prepack), TERAZOSIN (Bryant Ranch Prepack), TERAZOSIN (Bryant Ranch Prepack), TERAZOSIN (Bryant Ranch Prepack), TERAZOSIN (Jubilant Cadista Pharmaceuticals), TERAZOSIN (NuCare Pharmaceuticals), TERAZOSIN (Proficient Rx LP), TERAZOSIN (Proficient Rx LP), TERAZOSIN (REMEDYREPACK), TERAZOSIN (REMEDYREPACK), TERAZOSIN (REMEDYREPACK), TERAZOSIN HYDROCHLORIDE (Aphena Pharma Solutions - Tennessee), TERAZOSIN HYDROCHLORIDE (Aphena Pharma Solutions - Tennessee), TERAZOSIN HYDROCHLORIDE (Aphena Pharma Solutions - Tennessee), TERAZOSIN HYDROCHLORIDE (Aphena Pharma Solutions - Tennessee), TERAZOSIN HYDROCHLORIDE (Aphena Pharma Solutions - Tennessee), TERAZOSIN HYDROCHLORIDE (Aphena Pharma Solutions - Tennessee), TERAZOSIN HYDROCHLORIDE (Apnar Pharma LP), TERAZOSIN HYDROCHLORIDE (Golden State Medical Supply)

Classification:
  Anatomical Therapeutic Chemical (ATC) classification > G GENITO URINARY SYSTEM AND SEX HORMONES > G04 UROLOGICALS > G04C DRUGS USED IN BENIGN PROSTATIC HYPERTROPHY > G04CA Alpha-adrenoreceptor antagonists > G04CA03 Terazosin
  Drug groups > Cardiovascular agent > DG01466  Adrenergic receptor antagonist > DG01465  alpha-Adrenergic receptor antagonist > DG01457  alpha1-Adrenergic receptor antagonist > DG00491  Terazosin
  Drug groups > Cardiovascular agent > DG03231  Antihypertensive > DG00491  Terazosin
  Drug classes > Cardiovascular agent > DG03231  Antihypertensive
  Target-based classification of drugs > G Protein-coupled receptors > Rhodopsin family > Adrenaline > ADRA1

Comment:
  Prazosin derivative
  ATC code: G04CA03
  Chemical structure group: DG00491
  Product (DG00491): D00610<JP/US> D11585<US>

Cross-references:
  CAS: 63074-08-8
  PubChem: 405226452
